nitrosobenzene:NADP+ oxidoreductase
KEGG reaction R05401

## Equation
Nitrobenzene + NADPH + H+ <=> Nitrosobenzene + NADP+ + H2O

## Compounds
H2O (C00001, H2O)
NADPH (C00005, C21H30N7O17P3)
NADP+ (C00006, C21H29N7O17P3)
H+ (C00080, H)
Nitrobenzene (C06813, C6H5NO2)
Nitrosobenzene (C06876, C6H5NO)

## Substrate-product pairs
NADPH / NADP+ (RC00001)
Nitrobenzene / Nitrosobenzene (RC01362)

## Pathways
Aminobenzoate degradation (map00627)
Microbial metabolism in diverse environments (map01120)

## Enzymes
nitrobenzene nitroreductase (EC 1.7.1.16)

## Orthologs
nitrobenzene nitroreductase (nbzA, K15057)

## Comment
nitrobenzene nitroreductase, nbzA
the second step of two-step reaction (see R11744, R05400+R05401)

## Cross-references
RHEA: 52895
